Vmn1r33 (MGI:MGI:2159450)
GO-CAM causal activity model. Organism: Mus musculus.

Annotated activities:
- Vmn1r33 acts causally upstream of or within response to pheromone [sequence similarity: PMID 11802169]
- Vmn1r33 has pheromone binding [sequence similarity: PMID 11802169]
- Vmn1r33 has pheromone receptor activity [sequence similarity: PMID 11802169]
Other statements:
- Vmn1r33 (located in plasma membrane) [sequence similarity: PMID 11802169]